tryptoquivaline
Capra hircus, Comparative Toxicogenomics Database, MeSH C010522

Interactions in context:
- tryptoquivaline inhibits the reaction [ABCG2 protein results in increased transport of 2-amino-1-methyl-6-phenylimidazo(4,5-b)pyridine] (PMID 23652544)

Effects on cell and tissue processes:
- tryptoquivaline inhibits the reaction [ABCG2 protein results in increased transport], in Kidney, Cell Line (PMID 23652544)
